Organism: Homo sapiens

Regulation collected from pathway and interaction resources:
- GATA1 (Erythroid transcription factor) induces transcription of [this gene product] [ENCODE-proximal, ExTRI, NTNU.Curated; PMID 21248200]

Intercellular roles and location: intracellular, receptor, transmembrane

Target: SLC25A37
Identifier: Q9NYZ2
Protein name: Mitoferrin-1